MNXR184747: PtlI

Reaction: pentalenene (MNXM1585) + 2 H(+) (MNXM1) + 2 Reduced-ferredoxins (MNXM681091) + O2 (MNXM735438) = 2 Oxidized-ferredoxins (MNXM588581) + pentalen-13-ol (MNXM733311) + H2O (WATER)
Mass and charge balanced.

The same reaction in each source database:
- ModelSEED rxn42678 (PtlI): O2 + 2 H+ + Pentalenene + 2 Reduced-ferredoxins = H2O + Pentalen-13-ol + 2 Oxidized-ferredoxins
